MNXR167660: reaction in the MetaNetX namespace

Reaction: (2E,10Z,13Z,16Z,19Z,22Z,25Z)-octacosaheptaenoyl-CoA (MNXM145963) + H2O (WATER) = (3R)-hydroxy-(10Z,13Z,16Z,19Z,22Z,25Z)-octacosahexaenoyl-CoA (MNXM145989)
Mass and charge balanced.

The same reaction in each source database:
- Rhea 39591: (3R)-hydroxy-(10Z,13Z,16Z,19Z,22Z,25Z)-octacosahexaenoyl-CoA = (2E,10Z,13Z,16Z,19Z,22Z,25Z)-octacosaheptaenoyl-CoA + H2O
